# PI3
Organism: Homo sapiens
Protein name: Elafin

Receptors in cell-cell communication lists:
- PLD2 (Phospholipase D2): listed by CellTalkDB, LIANA consensus, LRdb, OmniPath ligrecextra, Ramilowski 2015, iTALK; putative; PMID 32196115
- CELA2A (Chymotrypsin-like elastase family member 2A): listed by OmniPath ligrecextra; inhibition